Canonical Wnt signalling pathway
The Interaction Between Niche and Hematopoietic Stem Cells. Chaoyu Wang, et al. Indian J Hematol Blood Transfus. 2016 Dec;32(4):377-382. PMC5074965, Fig. 3

The canonical Wnt signalling pathway. Wnt ligands bind to the Frizzled and Lrp5/6 receptors, activating downstream signaling. Binding of Wnt to its receptors induces the association of Axin with phosphorylated LRP. The destruction complex falls apart, and β-catenin is stabilized, subsequently binding TCF in the nucleus to up-regulate target genes, including Axin2 and Lgr5

Possible Homo sapiens genes, matched automatically to the figure's text: CTNNB1, FZD2, AXIN1, FZD10, WNT4, APC, WNT2, AXIN2, WNT16, WNT1, FZD9, WNT2B, WNT3A, WNT9B, WNT10A, WNT5B, WNT8A, FZD5, WNT10B, WNT7B, FZD7, FZD8, WNT3, FZD6, WNT6, FZD3, WNT8B, FZD4, WNT5A, WNT11, WNT9A, FZD1, WNT7A
